A mathematical model (Homo sapiens)

Compartments: Patient (size 1)

Rules and equations
- log_y = log10(y * 1) / log10(10)
- log_w = log10(w * 1) / log10(10)
- s = {1 if time < 1; otherwise {1 if time > 15; otherwise 0.0042}}
- d(x)/dt = lamda - (d * x + s * beta * x * y)
- d(y)/dt = s * beta * x * y - (a * y + p * y * z)
- d(w)/dt = c * x * y * w - (c * q * y * w + b * w)
- d(z)/dt = c * q * y * w - h * z

Parameters
x = 10; lamda = 1; d = 0.1; y = 0.1; a = 0.2; w = 0.001; b = 0.01; z = 0; h = 0.1; beta = 1.5; p = 1; q = 0.5
c = 0.1

This is Wodarz1999 - Cytotoxic T lymphocyte memory response to HIV infection (BioModels BIOMD0000000683, file BIOMD0000000683_urn.xml).

Organism: Homo sapiens
Publication: PMID 10588728
Annotated as: EFO:0000764, GO:0046718

This a model from the article:
Specific therapy regimes could lead to long-term immunological control of HIV.
Wodarz D, Nowak MA. Proc Natl Acad Sci U S A 1999 Dec 7;96(25):14464-9 10588728 ,
Abstract:
We use mathematical models to study the relationship between HIV and the immune system during the natural course of infection and in the context of different antiviral treatment regimes. The models suggest that an efficient cytotoxic T lymphocyte (CTL) memory response is required to control the virus. We define CTL memory as long-term persistence of CTL precursors in the absence of antigen. Infection and depletion of CD4(+) T helper cells interfere with CTL memory generation, resulting in persistent viral replication and disease progression. We find that antiviral drug therapy during primary infection can enable the development of CTL memory. In chronically infected patients, specific treatment schedules, either including deliberate drug holidays or antigenic boosts of the immune system, can lead to a re-establishment of CTL memory. Whether such treatment regimes would lead to long-term immunologic control deserves investigation under carefully controlled conditions.
This model was taken from the CellML repository and automatically converted to SBML.
The original model was: Wodarz D, Nowak MA. (1999) - version=1.0
The original CellML model was created by:
Catherine Lloyd
The University of Auckland